UBAP2 (ubiquitin associated protein 2)
Signalling relations curated in SPIKE. Organism: Homo sapiens.

- Upstream: MIR122 inhibits (-) UBAP2. Luciferase activity assay [Tsai 2009, PMID 19296470]
- Upstream: ATM regulates (effect not stated) UBAP2 by phosphorylation [Matsuoka 2007, PMID 17525332]